resminostat
Rattus norvegicus, Comparative Toxicogenomics Database, MeSH C550599

Resminostat results in increased activity of protein:
- Cyp1a1 (PMID 39580082)
